Possible Homo sapiens genes, matched automatically to the figure's text: SUFU, GLI3, GLI2, SMO, EVC, PTCH1, GPR161, TULP3, SHH, CUL1
Possible Mus musculus genes, matched automatically to the figure's text: Sufu, Gli3, tip, Gli2, Smo, Kif7, Evc, Ptch1, Gpr161, Tulp3, ac, Shh, Cul1

Caption: Hedgehog (Hh) signal transduction in the primary cilium. The primary cilium has several spatially distinct regions that promote normal Hh signal transduction. Entry into the cilium is gated at the transition zone; the EVC zone facilitates pathway activation in some cell types; the cilia tip compartment, defined by KIF7, is the site of enrichment and activation of the GLI/SUFU complex; and proteolytic processing to make GLI repressors that may occur at the base where protein kinase A (PKA) is localized and leads to formation of Gli3R. In the absence of Hh signal, PTCH1 and Gpr161, both negative regulators of the pathway, are present in the cilia membrane. Gpr161 trafficking into the cilium depends on TULP3 and intraflagellar transport (IFT)-A; GPR161 appears to activate Gαs, which activates adenylyl cyclase, which increases the levels of cAMP, thereby activating PKA. Activated PKA phosphorylates sites on GLI3 that promote partial proteolysis by βTrCP/Cul1 and the proteasome, generating Gli3 repressor (Gli3R), which moves to the nucleus and represses expression of Hh target genes. GLI2 and GLI3 are trafficked to the tip of the cilium in the absence of ligand in a complex with SuFu, and processing of GLI3 depends on it having transited the cilium. Binding of Hh to PTCH1 triggers its removal from the cilium, allowing Smoothened (SMO) to translocate into the cilium where it can activate downstream signaling. Gpr161 also exits the cilium after exposure to ligand. Binding of EvC to SMO near the base of the cilium promotes SMO activity. In the presence of ligand, the GLI/SUFU complex accumulates to high levels at the tip of the cilium, where dissociation of the complex allows formation of the activator form of GLI2.
Paper: Primary Cilia and Mammalian Hedgehog Signaling. Fiona Bangs, et al. Cold Spring Harb Perspect Biol. 2017 May;9(5):a028175. PMC5411695, F3
Pathway figure: Hedgehog (Hh) signal transduction in the primary cilium
